Organism: Homo sapiens
Location: Membrane; Multi-pass membrane protein
General function: Involved in ion channel activity
Specific function: Mediates the voltage-dependent sodium ion permeability of excitable membranes. Assuming opened or closed conformations in response to the voltage difference across the membrane, the protein forms a sodium-selective channel through which Na(+) ions may pass in accordance with their electrochemical gradient
Domains: Ion_trans (PF00520), Na_trans_assoc (PF06512)

Associated metabolites
Sodium; Lamotrigine (PMID 17139284, 17016423, 16174788); 4-Hydroxypropofol (PMID 18574460); Zonisamide (PMID 20025128, 18433351, 20001433, 14704463, 19948168, 15511691, 19557119); Fospropofol (PMID 18574460)

Gene Ontology
Component: macromolecular complex; voltage-gated sodium channel complex; sodium channel complex; cation channel complex; ion channel complex; cell part; protein complex; membrane
Function: transporter activity; cation channel activity; ion channel activity; sodium channel activity; ion transmembrane transporter activity; substrate-specific transmembrane transporter activity; transmembrane transporter activity; voltage-gated sodium channel activity
Process: sodium ion transport; establishment of localization; monovalent inorganic cation transport; transmembrane transport; cation transport; ion transport; transport

References
PMID 15815621, PMID 1317301, PMID 12610651, PMID 1325650, PMID 11245985, PMID 1846440, PMID 11371648, PMID 12243921, PMID 15048894

Protein: Sodium channel protein type 2 subunit alpha (gene SCN2A, UniProt Q99250, HMDBP09080, locus 2q24.3); also called HBSC II, Sodium channel protein brain II subunit alpha, Sodium channel protein type II subunit alpha, Voltage-gated sodium channel subunit alpha Nav1.2